Pathway figure: Anxious moments for the protein tyrosine phosphatase PTP1B
Paper: Anxious moments for the protein tyrosine phosphatase PTP1B. Navasona Krishnan, et al. Trends Neurosci. ;38(8):462-465. PMC4530058, F1
Candidate Homo sapiens genes, from OCR of the figure and alias matching: PTK2B, PTPN1, GRM5, LMO4, CNR1

Caption: A number of aspects of the model require further validation. This includes the role of LMO4 in the regulation of PTP1B. What is the specific neuronal subtype and region of the brain in which PTP1B and LMO4 are localized? Trodusquemine has a direct impact on PTP1B that is independent of oxidation, yet it effectively suppresses anxiety. To what extent does reversible oxidation of PTP1B contribute to this pathway? What is the source of ROS for PTP1B oxidation and how is it triggered? Is there a role for mGluR5 in ROS production and where in the cell does the regulation occur? Does LMO4 inhibit PTP1B activity at the level of promoting oxidation and inactivation, or impairing reduction and reactivation? Another important feature is the regulation of mGluR5 activity by reversible tyrosine phosphorylation. What is the kinase that phosphorylates mGluR5 and how is its activity coordinated with this signaling pathway? To what extent does tyrosine phosphorylation alter signaling output from mGluR5? What are the critical sites for regulation of mGluR5 function?
